Candidate Homo sapiens genes, from OCR of the figure and alias matching: IDO1, KMO, KYNU
Candidate Mus musculus genes, from OCR of the figure and alias matching: Ido1, Kmo, Hk, Kynu

Caption: The plasma KYN metabolites in this study are indicated by blue boxes. TRP is converted to KYN by indoleamine-2,3-dioxygenase-1 (IDO1) and in the liver by tryptophan-2,3-dioxygenase (TDO). KYN is then converted to HK by kynurenine-3-monooxygenase (KMO) or to KA by kynurenine aminotransferase (KAT). HK is converted to either HAA by kynureninase (KYNU) or to XA by kynurenine aminotransferase (KAT). HAA is converted to 2-amino-3-carboxymuconate-6-semialdehyde (ACMS) by 3-hydroxyanthranilic acid 3,4-dioxygenase (3HAO), which is then non-enzymatically converted to QA.
Paper: Association of plasma kynurenine pathway metabolite concentrations with metabolic health risk in pre-pubertal Asian children. Karen Mei-Ling Tan, et al. Int J Obes (Lond). ;46(6):1128-1137. PMC7612806, F1
Pathway figure: Simplified schematic of the KYN pathway
